homocysteine and cysteine interconversion
GO-CAM causal activity model. Organism: Saccharomyces cerevisiae S288C.
Gene products: CYS3, CYS4, STR2, STR3

Activities in causal order:
1. cystathionine gamma-lyase activity, enabled by CYS3 [GO_REF:0000123]
   water + L-cystathionine dizwitterion => ammonia + 2-oxobutanoate + L-cysteine zwitterion [GO_REF:0000123]
   occurs in: cytosol [GO_REF:0000123]
   part of: homocysteine metabolic process [GO_REF:0000123]
   provides input for step 2 (STR2 cystathionine gamma-synthase activity) [GO_REF:0000123]
2. cystathionine gamma-synthase activity, enabled by STR2 [GO_REF:0000123]
   L-cysteine zwitterion + O-acetyl-L-homoserine zwitterion => acetate + L-cystathionine dizwitterion [GO_REF:0000123]
   occurs in: cytosol [GO_REF:0000123]
   part of: homocysteine metabolic process [GO_REF:0000123]
   provides input for step 3 (STR3 cysteine-S-conjugate beta-lyase activity) [GO_REF:0000123]
3. cysteine-S-conjugate beta-lyase activity, enabled by STR3 [GO_REF:0000123]
   water + L-cystathionine dizwitterion => pyruvate + ammonium + L-homocysteine zwitterion [GO_REF:0000123]
   occurs in: cytosol [GO_REF:0000123]
   part of: homocysteine metabolic process [GO_REF:0000123]
   provides input for step 4 (CYS4 cystathionine beta-synthase activity) [GO_REF:0000123]
4. cystathionine beta-synthase activity, enabled by CYS4 [GO_REF:0000123]
   L-serine zwitterion + L-homocysteine zwitterion => water + L-cystathionine dizwitterion [GO_REF:0000123]
   occurs in: cytosol [GO_REF:0000123]
   part of: homocysteine metabolic process [GO_REF:0000123]
   provides input for step 1 (CYS3 cystathionine gamma-lyase activity) [GO_REF:0000123]